A KEGG ortholog group

Pathways:
* Virion - Bacteriophages T4 and T7 (map03259)

Functional classification:
* KEGG Orthology (KO) > Brite Hierarchies > Viral protein families > Viral proteins
* Viral proteins > dsDNA viruses (phages) > Escherichia phage

This ortholog is Straboviridae prohead assembly protein Gp68.
KEGG ortholog K26764
Symbol: gp68

References:
* Keller B et al. Gene 68, a new bacteriophage T4 gene which codes for the 17K prohead core protein is involved in head size determination. J Mol Biol 179:415-30 (1984) PMID:6512858
